Pathway figure: Mitochondria in Diabetic Kidney Disease
Paper: Mitochondria in Diabetic Kidney Disease. Amna Ayesha Ahmad, et al. Cells. 2021 Nov;10(11):2945. PMC8616075, F3
Automatic matches of the figure's words to Mus musculus gene names (unchecked): fa, Sirt3, Sirt1

Caption: Excessive energetic substrates in diabetes leads to mitochondrial defects that cause reductive stress, oxidative stress, and energy deficit. Decreased insulin activity in diabetes provides an excess of circulating energetic substrates (i.e., glucose, free fatty acids) that enter the kidney cells by an unregulated route and are used in metabolism. An increase in the glycolytic flux that is not matched by an active mitochondrial oxidative phosphorylation leads to an accumulation of glycolytic intermediates that follow alternative metabolic pathway in the cytosol, which are responsible for inflammation, fibrosis, and epigenetic changes. The increased fatty acid (FA) oxidation observed in early diabetes, which is driven by PGC1α overexpression, leads to increased mitochondrial oxidative stress. During more advanced diabetes, mitochondrial defects limit FA oxidation and increase the NADH/NAD redox ratio (reductive stress) that restrains the mitochondrial lysine deacetylase, sirtuin 3 (SIRT3) activity. SIRT3 deacetylates and activates FA oxidation enzymes, ETC components, and PGC1α. Mitochondrial dysfunction has multiple pathogenic mechanisms including decreased PGC1α -mediated mitochondrial biogenesis and posttranslational modifications of mitochondrial proteins (oxidation, lysine acetylation).
